# type I restriction enzyme, S subunit
KEGG ortholog K01154
Symbol: hsdS
EC: 3.1.21.3

[Functional classification]
KEGG Orthology (KO) > Brite Hierarchies > Protein families: signaling and cellular processes > Prokaryotic defense system
Enzymes > 3. Hydrolases > 3.1  Acting on ester bonds > 3.1.21  Endodeoxyribonucleases producing 5'-phosphomonoesters > 3.1.21.3  type I site-specific deoxyribonuclease
Prokaryotic defense system > Restriction and modification system (R-M system) > Type I R-M system

[Genes in model organisms]
Escherichia coli K-12 MG1655: hsdS
Pseudomonas aeruginosa PAO1: PA2734
Synechocystis sp. PCC 6803: sll8006

[Cross-references]
COG: COG0732
GO: 0009035

[References]
Murray NE. Type I restriction systems: sophisticated molecular machines (a legacy of Bertani and Weigle). Microbiol Mol Biol Rev 64:412-34 (2000) doi:10.1128/MMBR.64.2.412-434.2000
